Organism: Arabidopsis thaliana
EC: 2.7.1.39

Function:
Catalyzes the ATP-dependent phosphorylation of L-homoserine to L-homoserine phosphate. Is specific for L-homoserine and cannot use other substrates such D-serine, L-serine, D-threonine and L-threonine, galactose or D-homoserine in vitro. Required for susceptibility to the downy mildew pathogen Hyaloperonospora parasitica.

Reactions catalysed:
L-Homoserine + Adenosine triphosphate => Adenosine diphosphate + Hydrogen Ion + O-Phosphohomoserine

Enzyme or complex: Homoserine kinase (HSK, UniProt Q8L7R2)